Pathway figure: Targeted Therapies in Advanced and Metastatic Urothelial Carcinoma
Paper: Targeted Therapies in Advanced and Metastatic Urothelial Carcinoma. Andrew B. Katims, et al. Cancers (Basel). 2022 Nov;14(21):5431. PMC9655342, F3
Automatic matches of the figure's words to Homo sapiens gene names (unchecked): ERBB3, FGFR1, FGFR2, FGFR4, ERBB4, FGFR3, GRB2, RHEB, TSC1, TSC2, PAK1, XIAP, MDM2

Caption: Overview of cell signaling pathway and targets of novel therapy. Created with BioRender.com (accessed on 18 October 2022).
